MNXR106305: Resistance-Nodulation-Cell Division (RND)

Reaction: hydrogencarbonate (MNXM1094693) [side 1] + S-glutathionyl-ethacrynic-acid (MNXM162248) [side 1] + serotonin (MNXM357) [side 2] = hydrogencarbonate (MNXM1094693) [side 2] + S-glutathionyl-ethacrynic-acid (MNXM162248) [side 2] + serotonin (MNXM357) [side 1]
Mass and charge balanced. Transport between compartments.
EC numbers: 2.A.60.1.14

The same reaction in each source database:
- BiGG r2490 (Resistance-Nodulation-Cell Division (RND)): Bicarbonate [cytosol] + Serotonin [extracellular] + S-glutathionyl-ethacrynic-acid [cytosol] = Bicarbonate [extracellular] + Serotonin [cytosol] + S-glutathionyl-ethacrynic-acid [extracellular]
